Pathway figure: Features of an altered AMPK metabolic pathway in Gilbert’s Syndrome, and its role in metabolic health
Paper: Features of an altered AMPK metabolic pathway in Gilbert’s Syndrome, and its role in metabolic health. Christine Mölzer, et al. Sci Rep. 2016;6:30051. PMC4956769, F4
Candidate Homo sapiens genes, from OCR of the figure and alias matching: UGT1A1, PGC, SIRT1

Caption: Stepwise linear regression analysis was performed to assess inter-variable dependence and explanatory power (%), based on corrected R2 values and a p-value of ≤0.05 ( and ). Ceffect found in control subjects only, GSeffect found in GS subjects only, (All remaining unspecified correlations are valid for both study groups.), Abbreviations: UCB: unconjugated bilirubin; UGT1A1: UGT1A1 genotype; AMPKα1: 5′-AMP activated kinase α1 gene expression; pAMPK α1/α2: Phosphorylated 5′-AMP activated kinase; pPpar α: Phosphorylated peroxisome proliferator activated receptor alpha; pPpar γ: Phosphorylated peroxisome proliferator activated receptor gamma; PgC 1α: Peroxisome proliferator-activated receptor c coactivator 1; Sirt-1: Sirtuin-1; BMI: Body mass index; LBM: Lean body mass.
